ddTMP + dTTP = ddTDP + dTDP
Rhea reaction RHEA:86611

Left side:
- ddTMP [ddTMP(2−)]: CHEBI:145468; formula C10H13N2O7P, charge -2; SMILES Cc1cn([C@H]2CC[C@@H](COP(=O)([O-])[O-])O2)c(=O)[nH]c1=O
- dTTP [dTTP(4−)]: CHEBI:37568; formula C10H13N2O14P3, charge -4; SMILES Cc1cn([C@H]2C[C@H](O)[C@@H](COP(=O)([O-])OP(=O)([O-])OP(=O)([O-])[O-])O2)c(=O)[nH]c1=O
Right side:
- ddTDP [ddTDP(3−)]: CHEBI:145467; formula C10H13N2O10P2, charge -3; SMILES Cc1cn([C@H]2CC[C@@H](COP(=O)([O-])OP(=O)([O-])[O-])O2)c(=O)[nH]c1=O
- dTDP [dTDP(3−)]: CHEBI:58369; formula C10H13N2O11P2, charge -3; SMILES Cc1cn([C@H]2C[C@H](O)[C@@H](COP(=O)([O-])OP(=O)([O-])[O-])O2)c(=O)[nH]c1=O
Reaction SMILES (left to right): CC1=CN([C@H]2CC[C@@H](COP(=O)([O-])[O-])O2)C(=O)NC1=O.CC1=CN([C@H]2C[C@H](O)[C@@H](COP(=O)([O-])OP(=O)([O-])OP(=O)([O-])[O-])O2)C(=O)NC1=O>>CC1=CN([C@H]2CC[C@@H](COP(=O)([O-])OP(=O)([O-])[O-])O2)C(=O)NC1=O.CC1=CN([C@H]2C[C@H](O)[C@@H](COP(=O)([O-])OP(=O)([O-])[O-])O2)C(=O)NC1=O
Status: approved, chemically balanced.

Enzymes curated in Swiss-Prot (1 proteins, 1 organisms):
- Escherichia phage T7 (Bacteriophage T7): 1.7, Nucleotide kinase gp1.7 (P03781; physiological direction left-to-right; experimental; PMID:20497505)

Literature: PMID:20497505
